Organism: Homo sapiens
Source: Baccin2019, functional category of intercellular communication
Parent category: receptor

Members (40):
- , CD4, CD53, CSF1R, CSF2RB, GRIN2C, GRIN2D, IL10RA, IL11RA, IL12RB1, IL12RB2, IL13RA1, IL13RA2, IL15RA, IL17RA, IL17RB, IL17RC, IL18R1, IL18RAP, IL1R1, IL1R2, IL1RAP, IL1RL1, IL1RL2, IL20RA, IL21R, IL22RA1, IL22RA2, IL27RA, IL2RA, IL2RB, IL2RG, IL31RA, IL4R, IL5RA, IL6ST, IL7R, IL9R, KCNJ10, NGFR

Category: interleukin